Reaction: D-Lactate + 2 Ferricytochrome c-553 <-> Pyruvate + 2 Ferrocytochrome c-553 (SABIO-RK)